EC 3.3.2.8, limonene-1,2-epoxide hydrolase (SABIO-RK enzyme)
Other names: 1,2-epoxymeth-8-ene hydrolase; limonene oxide hydrolase; limonene-1,2-epoxide hydrolase
Class: Hydrolases > Acting on ether bonds > Ether hydrolases

Reactions measured:
- H2O + Limonene-1,2-epoxide <-> Limonene-1,2-diol
- H2O + Styrene oxide <-> 1-Phenyl-1,2-ethanediol